RHEA:57028: N-methylnicotinate + FADH2 + O2 = (Z)-2-((N-methylformamido)methylene)-5-hydroxybutanolactone + FAD + H(+)

Left side:
- N-methylnicotinate: CHEBI:18123; formula C7H7NO2, charge 0; SMILES C[n+]1cccc(C(=O)[O-])c1
- FADH2 [FADH2(2−)]: CHEBI:58307; formula C27H33N9O15P2, charge -2; SMILES Cc1cc2c(cc1C)N(C[C@H](O)[C@H](O)[C@H](O)COP(=O)([O-])OP(=O)([O-])OC[C@H]1O[C@@H](n3cnc4c(N)ncnc43)[C@H](O)[C@@H]1O)c1[nH]c(=O)[nH]c(=O)c1N2
- O2 [dioxygen]: CHEBI:15379; formula O2, charge 0; SMILES O=O
Right side:
- (Z)-2-((N-methylformamido)methylene)-5-hydroxybutanolactone: CHEBI:141413; formula C7H9NO4, charge 0; SMILES CN(C=O)/C=C1/C[C@H](O)OC1=O
- FAD [FAD(3−)]: CHEBI:57692; formula C27H30N9O15P2, charge -3; SMILES Cc1cc2nc3c(=O)[n-]c(=O)nc-3n(C[C@H](O)[C@H](O)[C@H](O)COP(=O)([O-])OP(=O)([O-])OC[C@H]3O[C@@H](n4cnc5c(N)ncnc54)[C@H](O)[C@@H]3O)c2cc1C
- H(+) [hydron]: CHEBI:15378; formula H, charge 1; SMILES [H+]
Reaction SMILES (left to right): C[N+]1=CC=CC(C(=O)[O-])=C1.CC1=CC2=C(C=C1C)N(C[C@H](O)[C@H](O)[C@H](O)COP(=O)([O-])OP(=O)([O-])OC[C@H]1O[C@@H](N3C=NC4=C3N=CN=C4N)[C@H](O)[C@@H]1O)C1=C(N2)C(=O)NC(=O)N1.O=O>>CN(C=O)/C=C1/C[C@H](O)OC1=O.CC1=CC2=C(C=C1C)N(C[C@H](O)[C@H](O)[C@H](O)COP(=O)([O-])OP(=O)([O-])OC[C@H]1O[C@@H](N3C=NC4=C3N=CN=C4N)[C@H](O)[C@@H]1O)C1=NC(=O)[N-]C(=O)C1=N2.[H+]
Status: approved, chemically balanced.

Enzymes curated in Swiss-Prot (1 proteins, 1 organisms):
- Acinetobacter baylyi (strain ATCC 33305 / BD413 / ADP1): tgnB, Flavin-dependent trigonelline monooxygenase, oxygenase component (Q6F9F6; physiological direction left-to-right; experimental; PMID:29686076)

Literature: PMID:29686076
